Possible Homo sapiens genes, matched automatically to the figure's text: IARS1, IRS1, IRS2, IRS4, PIK3CA, PIK3CB, PIK3CD, PIK3CG, PIK3R3, PIK3R4, PIK3R5, PIK3R6, PIK3R1, PIK3R2, GSK3A, GSK3B, AKT1, PTK2B, AKT2, AKT3, MAPK8, MAPK9, MAPK10

Caption: After insulin binds with IR, the activation of many tyrosine residues occur by auto phosphorylation. These phospho-tyrosine residues are important for IRS-1/IRS-2, since they initiate several signaling cascades such as phosphatidylinositol 3-kinase (PI3K), GSK3ß signaling, mitochondrial regulation for energy production, and wnt signaling cascades. The PI3K pathway is associated with almost all metabolic functions of insulin [-], converting the phosphatidylinositol 4,5 bisphosphate (PIP2) to phosphatidylinositol 3,4,5 trisphosphate (PIP3). Then, PIP3 captures protein kinase B (PKB, also known as Akt) to the plasma membrane, where it is activated by phosphorylation carried out by specific kinases []. PKB would connect the IRs at the cell surface with enzymes of glycogen metabolism in the interior of the cell through GSK3ß phosphorylation, observing that inhibitors of GSK3ß mimic the action of insulin on glycogen synthesis []. One of the main features of insulin resistance is IRS-1 serine phosphorylation []. The mechanism associated with insulin resistance would be the following: insulin signaling is blocked by the activation of c-Jun NH2-terminal kinase (JNK) pathway by tumor necrosis factor-α (TNF-α), which then causes the serine phosphorylation of IRS-1 by various stress-sensitive kinases [, ]. Serine phosphorylation of IRS-1 then inhibits the tyrosine phosphorylation of IRS-1 and its subsequent binding of PI3K, which is normally induced by insulin stimulation [], blocking insulin signaling within the cell. (A higher resolution / colour version of this figure is available in the electronic copy of the article).
Paper: Putative Involvement of Endocrine Disruptors in the Alzheimer's Disease Via the Insulin-Regulated Aminopeptidase/GLUT4 Pathway. María Jesús Ramírez-Expósito, et al. Curr Neuropharmacol. 2021 Jun 23;19(7):939-956. PMC8686320, F3
Pathway figure: Putative Involvement of Endocrine Disruptors in the Alzheimer's Disease Via the Insulin-Regulated Aminopeptidase/GLUT4 Pathway
